Reaction: adenosine 3',5'-bisphosphate + L-tyrosine O-sulfate residue = 3'-phosphoadenylyl sulfate + Protein tyrosine
Not balanced or not checked.
Compounds:
- adenosine 3',5'-bisphosphate (MNXM1103458; chebi:58343), C10H11N5O10P2, charge -4, SMILES NC1=NC=NC2=C1N=CN2[C@@H]1O[C@H](COP(=O)([O-])[O-])[C@@H](OP(=O)([O-])[O-])[C@H]1O
- L-tyrosine O-sulfate residue (MNXM21343; chebi:65286), C9H8NO5S*2, charge -1, SMILES [*]N[C@@H](CC1=CC=C(OS(=O)(=O)[O-])C=C1)C([*])=O
- 3'-phosphoadenylyl sulfate (MNXM1104555; chebi:58339), C10H11N5O13P2S, charge -4, SMILES NC1=NC=NC2=C1N=CN2[C@@H]1O[C@H](COP(=O)([O-])OS(=O)(=O)[O-])[C@@H](OP(=O)([O-])[O-])[C@H]1O
- Protein tyrosine (MNXM7713; keggC:C00585), C10H10N2O3*2, charge 0, SMILES [*]NC(=O)[C@H](CC1=CC=C(O)C=C1)NC([*])=O

The same reaction in each source database:
- MetaCyc: a [protein]-L-tyrosine + 3'-phosphoadenylyl-sulfate => adenosine 3',5'-bisphosphate + a protein L-tyrosine-O-sulfate + H+

Names: protein-tyrosine sulfotransferase
EC numbers: 2.8.2.20 (protein-tyrosine sulfotransferase)
Source identifiers: MetaCyc PROTEIN-TYROSINE-SULFOTRANSFERASE-RXN
MetaNetX MNXR116162
